GPSM2: innate immunity interactions
Curated in InnateDB. Organism: Homo sapiens.

GNAI2 physically interacts with GPSM2 (physical interaction). anti tag coimmunoprecipitation, kidney cell line, PMID 12748287; pull down, PMID 8973305; two hybrid, PMID 8973305
HRAS physically interacts with GPSM2 (physical interaction). anti tag coimmunoprecipitation, kidney cell line, PMID 12748287